MNXR176387: RXN-8331.c

Reaction: 1-(9Z,12Z,15Z-octadecatrienoyl)-2-(9Z,12Z-octadecadienoyl)-sn-glycero-3-phosphocholine = 1,2-di-(9Z,12Z,15Z-octadecatrienoyl)-sn-glycero-3-phosphocholine
Not balanced or not checked.
Compounds:
- 1-(9Z,12Z,15Z-octadecatrienoyl)-2-(9Z,12Z-octadecadienoyl)-sn-glycero-3-phosphocholine (MNXM7982; chebi:89439), C44H78NO8P, charge 0, SMILES CC/C=C\C/C=C\C/C=C\CCCCCCCC(=O)OC[C@H](COP(=O)([O-])OCC[N+](C)(C)C)OC(=O)CCCCCCC/C=C\C/C=C\CCCCC
- 1,2-di-(9Z,12Z,15Z-octadecatrienoyl)-sn-glycero-3-phosphocholine (MNXM9575; chebi:86161), C44H76NO8P, charge 0, SMILES CC/C=C\C/C=C\C/C=C\CCCCCCCC(=O)OC[C@H](COP(=O)([O-])OCC[N+](C)(C)C)OC(=O)CCCCCCC/C=C\C/C=C\C/C=C\CC
EC numbers: 1.14.99.-

The same reaction in each source database:
- ModelSEED rxn22844 (RXN-8331.c): 1-18:3-2-18:2-phosphatidylcholine = 2 H+ + 1,2-(9Z,12Z,15Z-octadecatrienoyl)-sn-glycero-3-phosphocholine
- ModelSEED rxn24820 (RXN-8331.r): 1-18:3-2-18:2-phosphatidylcholine = 2 H+ + 1,2-(9Z,12Z,15Z-octadecatrienoyl)-sn-glycero-3-phosphocholine
